MNXR154443: 1-acylglycerol-3-phosphate O-acyltransferase 1(C18:0,C20:4)

Reaction: Lysophosphatidic acid(plasmodium,C18:0) (MNXM1092557) + (5Z,8Z,11Z,14Z)-eicosatetraenoyl-CoA (MNXM1104493) = Phosphatidic acid(plasmodium,C18:0,C20:4) (MNXM1093602) + CoA (MNXM727276)
Not balanced or not checked.
Compounds:
- Lysophosphatidic acid(plasmodium,C18:0) (MNXM1092557; biggM:alpa_pf_18_0)
- (5Z,8Z,11Z,14Z)-eicosatetraenoyl-CoA (MNXM1104493; chebi:57368), C41H62N7O17P3S, charge -4, SMILES CCCCC/C=C\C/C=C\C/C=C\C/C=C\CCCC(=O)SCCNC(=O)CCNC(=O)[C@H](O)C(C)(C)COP(=O)([O-])OP(=O)([O-])OC[C@H]1O[C@@H](N2C=NC3=C2N=CN=C3N)[C@H](O)[C@@H]1OP(=O)([O-])[O-]
- Phosphatidic acid(plasmodium,C18:0,C20:4) (MNXM1093602; biggM:pa_pf_18_0_20_4)
- CoA (MNXM727276; chebi:57287), C21H32N7O16P3S, charge -4, SMILES CC(C)(COP(=O)([O-])OP(=O)([O-])OC[C@H]1O[C@@H](N2C=NC3=C2N=CN=C3N)[C@H](O)[C@@H]1OP(=O)([O-])[O-])[C@@H](O)C(=O)NCCC(=O)NCCS

The same reaction in each source database:
- BiGG AGPAT1_18_0_20_5 (1-acylglycerol-3-phosphate O-acyltransferase 1(C18:0,C20:4)): Coenzyme A + Phosphatidic acid(plasmodium,C18:0,C20:4) = C20:4-CoA + Lysophosphatidic acid(plasmodium,C18:0)
